Ortholog: Bacteriophage tail sheath protein
KEGG ortholog K06907
Symbol: FI

## Functional classification
KEGG Orthology (KO) > Not Included in Pathway or Brite > Poorly characterized > Function unknown

## Genes in model organisms
Pseudomonas aeruginosa PAO1: PA0622

## Cross-references
COG: COG3497

## References
Temple LM et al. Nucleotide sequence of the genes encoding the major tail sheath and tail tube proteins of bacteriophage P2. Virology 181:353-8 (1991) PMID:1825255
